Pathway figure: The GSR signaling pathway in Alphaproteobacteria is activated by environmental signals and integrates features of two-component and sigma factor–dependent regulation of gene expression
Paper: The Brucella Cell Envelope. Melene A. Alakavuklar, et al. Annu Rev Microbiol. 2024 Jan 9;77(NA). PMC10787603, F5

Caption: (a) The GSR signaling pathway in Alphaproteobacteria is activated by environmental signals and integrates features of two-component and sigma factor–dependent regulation of gene expression. Studies of this pathway in Brucella abortus support a model in which phosphorylation of PhyR is controlled by two HWE-family sensor kinases: LovhK and Bab1_1673. PhyR phosphorylation promotes its binding to NepR, which releases σE1 to control transcription of select cell envelope genes that influence in vitro stress survival and host infection. The LOV and PAS sensory domains of the cytoplasmic GSR-activating kinase, LovhK, are labeled. The periplasmic CHASE family sensor domain of the transmembrane GSR-repressive kinase, Bab1_1673, is labeled. Solid lines indicate a direct interaction; dashed lines indicate interactions that may be direct or indirect. (b) Brucella spp. BvrR/BvrS is a conserved, archetypal two-component system that is a critical regulator of infection. In response to detection of intracellular signals during infection, the histidine kinase BvrS phosphorylates BvrR, which then regulates transcription of a suite of cell envelope and metabolic genes important for intracellular survival and replication. Abbreviations: DBD, DNA-binding domain; GSR, general stress response; REC, REC, receiver domain; RNAP, RNA polymerase; OMP, outer membrane protein.
